Signaling with high concentrations of Hh ( Hedgehog signaling pathway )

Organism: Drosophila melanogaster
Source: INOH (Pathway Commons 12) MI0026210; GO: smoothened signaling pathway (GO:0007224)

PMID: 16596340, 15803137, 15205520

Sub-pathways:
- Activation of Smo ( Hedgehog signaling pathway ) (followed by: )
- Inactivation of Ptc by Hh ( Hedgehog signaling pathway )

Steps in order:

Step 1: Dissociation
Cos2:Fu:Ci:PKA:GSK3:CKI {form 3} => GSK3 (sgg) + CKI-epsilon (dco) + Cos2:Fu:Ci {form 1} + CKI-alpha (CkIalpha) + PKA catalytic subunit (Pka-C1)
Location: cytoplasm
Where:
  Cos2:Fu:Ci:PKA:GSK3:CKI {form 3} = complex of Ci, CKI-epsilon (dco), GSK3 (sgg), CKI-alpha (CkIalpha), Cos2, Fu, PKA catalytic subunit (Pka-C1)
  Cos2:Fu:Ci {form 1} = complex of Cos2, Ci, Fu
PMID: 16596340, 15803137, 15691767
Follows, from another pathway: Signaling without Hh ( Hedgehog signaling pathway ); Ci processing signaling ( Hedgehog signaling pathway )
Followed by: step 2

Step 2: Binding
Cos2:Fu:Ci {form 1} [cytoplasm] + Smo {phosphorylated at 670, phosphorylated at 740, phosphorylated at 687, phosphorylated at 667, phosphorylated at 746, phosphorylated at 743, phosphorylated at 693, phosphorylated at 690, phosphorylated at 673} [plasma membrane (integral to plasma membrane)] => Smo:Cos2:Fu:Ci {form 1} [plasma membrane]
Where:
  Smo:Cos2:Fu:Ci {form 1} = complex of Smo {phosphorylated at 746, phosphorylated at 743, phosphorylated at 693, phosphorylated at 690, phosphorylated at 673, phosphorylated at 670, phosphorylated at 740, phosphorylated at 687, phosphorylated at 667}, Cos2:Fu:Ci {form 1}
PMID: 14597665, 15205520, 16596340, 14636583, 14523402, 14614827
Followed by: step 3

Step 3: Autophosphorylation
Fu => Fu {phosphorylated}
Location: plasma membrane (extrinsic to internal side of plasma membrane)
PMID: 16596340, 18379584
Followed by: step 4

Step 4: Phosphorylation reaction
Cos2 => Cos2 {phosphorylated at 572}
Location: plasma membrane (extrinsic to internal side of plasma membrane)
Enzyme or catalyst: Fu {phosphorylated}
PMID: 16596340, 17881487, 18379584
Followed by: step 5

Step 5: Dissociation
Smo:Cos2:Fu:Ci {form 1} [plasma membrane] => Smo:Cos2:Fu {form 1} [plasma membrane] + Ci [cytosol]
Where:
  Smo:Cos2:Fu {form 1} = complex of Cos2 {phosphorylated at 572}, Fu {phosphorylated}, Smo {phosphorylated at 746, phosphorylated at 743, phosphorylated at 693, phosphorylated at 690, phosphorylated at 673, phosphorylated at 670, phosphorylated at 740, phosphorylated at 687, phosphorylated at 667}
PMID: 16596340, 18379584
Followed by: step 6, step 8

Step 6: Phosphorylation reaction
Su(fu) => Su(fu)
Location: cytosol
Enzyme or catalyst: Fu {phosphorylated} [plasma membrane (extrinsic to internal side of plasma membrane)]
PMID: 16596340, 18379584
Follows, from another pathway: Signaling without Hh ( Hedgehog signaling pathway )
Followed by: step 7

Step 7: Dissociation
Su(fu):Ci => Su(fu) + Ci
Location: cytosol
Where:
  Su(fu):Ci = complex of Su(fu), Ci
PMID: 16596340
Followed by: step 8

Step 8: Translocation
Ci [cytosol] => Ci [nucleus]
PMID: 15803137, 15205520
Followed by: step 13, step 9, step 11

Step 9: Binding
CBP + Ci + ptc gene => Ci:CBP:Hh target gene {form 2}
Location: nucleus
Where:
  CBP: any of EP300, CREBBP
  ptc gene = complex of regulatory_region of ptc gene (IMR_0001981), coding region of ptc gene (IMR_0003029)
  Ci:CBP:Hh target gene {form 2} = complex of ptc gene, CBP, Ci
PMID: 15803137, 15205520
Followed by: step 10

Step 10: Transcription
Template: coding region of ptc gene (IMR_0003029)
Product: transcript of ptc gene (IGS_0000037) (RNA)
Location: nucleus
PMID: 15205520, 15803137

Step 11: Binding
dpp gene + Ci + CBP => Ci:CBP:dpp gene
Location: nucleus
Where:
  dpp gene = complex of coding region of dpp gene (IMR_0003029), regulatory_region of dpp gene (IMR_0001981)
  Ci:CBP:dpp gene = complex of dpp gene, CBP, Ci
PMID: 15803137, 15205520
Followed by: step 12

Step 12: Transcription
Template: coding region of dpp gene (IMR_0003029)
Product: transcript of dpp gene (IGS_0000037) (RNA)
Location: nucleus
PMID: 15205520, 15803137

Step 13: Binding
Hh target gene + CBP + Ci => Ci:CBP:Hh target gene {form 1}
Location: nucleus
Where:
  Hh target gene = complex of regulatory_region of Hh target gene (IMR_0001981), coding region of Hh target gene (IMR_0003029)
  Ci:CBP:Hh target gene {form 1} = complex of CBP, Hh target gene, Ci
PMID: 15803137, 18794343, 15205520
Followed by: step 14

Step 14: Transcription
Template: coding region of Hh target gene (IMR_0003029)
Product: transcript of Hh target gene (IGS_0000037) (RNA)
Location: nucleus
PMID: 15205520, 15803137

Members (sub-pathways included) (11): CkIalpha, Pka-C1, Su(fu), ci, cos, dco, fu, hh, ptc, sgg, smo
Homo sapiens genes: CREBBP, EP300, IGS_0000037, IMR_0001981, IMR_0003029